The Multiple DSF-family QS Signals are Synthesized from Carbohydrate and Branched-chain Amino Acids via the FAS Elongation Cycle
The Multiple DSF-family QS Signals are Synthesized from Carbohydrate and Branched-chain Amino Acids via the FAS Elongation Cycle. Lian Zhou, et al. Sci Rep. 2015;5:13294. PMC4542539, F8

BCAA: branched-chain amino acids; BCKA: branched-chain α-ketoacids. ACC: acetyl-CoA carboxylase. KIC: 2-keto-isocaproic acid. KMV: 2-keto-β-methylvaleric acid.
